Glycolysis in Polaromonas naphthalenivorans (strain CJ2)

Class: Carbohydrate degradation

Sub-pathway: D-glyceraldehyde 3-phosphate and glycerone phosphate from D-glucose
Step 2 of 4: Glucose-6-phosphate isomerase, gene pgi (Pnap_0655), UniProt A1VJZ6, EC 5.3.1.9
  alpha-D-glucose 6-phosphate = beta-D-fructose 6-phosphate [RHEA:11816]
  Location: Cytoplasm
  Function: Catalyzes the reversible isomerization of glucose-6-phosphate to fructose-6-phosphate.
  Evidence for the pathway: by sequence model

Sub-pathway: pyruvate from D-glyceraldehyde 3-phosphate
Step 3 of 5: 2,3-bisphosphoglycerate-dependent phosphoglycerate mutase, gene gpmA (Pnap_0927), UniProt A1VKR6, EC 5.4.2.11
  (2R)-2-phosphoglycerate = (2R)-3-phosphoglycerate [RHEA:15901]
  Function: Catalyzes the interconversion of 2-phosphoglycerate and 3-phosphoglycerate.
  Evidence for the pathway: by sequence model
Step 4 of 5: Enolase, gene eno (Pnap_1183), UniProt A1VLH1, EC 4.2.1.11
  (2R)-2-phosphoglycerate = phosphoenolpyruvate + H2O [RHEA:10164]
  Cofactors: Mg(2+)
  Location: Cytoplasm. Secreted. Cell surface
  Evidence for the pathway: by sequence model
